Organism: Shigella flexneri serotype 5b (strain 8401)

Sub-pathway: ADP-L-glycero-beta-D-manno-heptose from D-glycero-beta-D-manno-heptose 7-phosphate
Step 1 of 4: Bifunctional protein HldE, gene hldE (SFV_3092), UniProt Q0T0L1, EC 2.7.1.167, 2.7.7.70
  D-glycero-beta-D-manno-heptose 7-phosphate + ATP = D-glycero-beta-D-manno-heptose 1,7-bisphosphate + ADP + H(+) [RHEA:27473]
  D-glycero-beta-D-manno-heptose 1-phosphate + ATP + H(+) = ADP-D-glycero-beta-D-manno-heptose + diphosphate [RHEA:27465]
  Evidence for the pathway: by sequence model
Step 3 of 4: Bifunctional protein HldE, gene hldE (SFV_3092), UniProt Q0T0L1, EC 2.7.1.167, 2.7.7.70
  D-glycero-beta-D-manno-heptose 7-phosphate + ATP = D-glycero-beta-D-manno-heptose 1,7-bisphosphate + ADP + H(+) [RHEA:27473]
  D-glycero-beta-D-manno-heptose 1-phosphate + ATP + H(+) = ADP-D-glycero-beta-D-manno-heptose + diphosphate [RHEA:27465]
  Evidence for the pathway: by sequence model
Step 4 of 4: ADP-L-glycero-D-manno-heptose-6-epimerase, gene hldD (SFV_3909), UniProt Q0SYE8, EC 5.1.3.20
  ADP-D-glycero-beta-D-manno-heptose = ADP-L-glycero-beta-D-manno-heptose [RHEA:17577]
  Cofactors: NADP(+)
  Evidence for the pathway: by sequence model

Pathway: ADP-L-glycero-beta-D-manno-heptose biosynthesis (nucleotide-sugar biosynthesis) in Shigella flexneri serotype 5b (strain 8401).
